8-oxo-GTP diphosphohydrolase
KEGG reaction R12532

[Equation]
8-Oxo-GTP + H2O <=> 8-Oxo-GDP + Orthophosphate

[Compounds]
H2O (C00001, H2O)
Orthophosphate (C00009, H3PO4)
8-Oxo-GTP (C22234, C10H16N5O15P3)
8-Oxo-GDP (C22235, C10H15N5O12P2)

[Enzymes]
8-oxo-(d)GTP phosphatase (EC 3.6.1.69)

[Cross-references]
RHEA: 60035
